# Hyperprolinemia Type I (SMP0000361, PW000086)

Organism: Homo sapiens
Category: Metabolite Pathway / Disease

## Description
Hyperprolinemia type I (HPI, proline oxidase deficiency) is caused by mutation in the proline dehydrogenase gene (PRODH), which codes for proline dehydrogenase (proline oxidase). This enzyme converts proline to delta-1-pyrroline-5-carboxylate. A defect in proline dehydrogenase causes accumulation of proline in plasma, and glycine, hydroxyproline, and proline in urine. Symptoms include mental retardation, renal cysts, and seizures.

## Proteins
Delta-1-pyrroline-5-carboxylate dehydrogenase, mitochondrial (ALDH4A1, P30038); Ornithine aminotransferase, mitochondrial (OAT, P04181); Carbamoyl-phosphate synthase [ammonia], mitochondrial (CPS1, P31327); Probable arginine--tRNA ligase, mitochondrial (RARS2, Q5T160); Proline dehydrogenase 1, mitochondrial (PRODH, O43272); Bifunctional glutamate/proline--tRNA ligase (EPRS1, P07814); Prolyl 4-hydroxylase subunit alpha-3 (P4HA3, Q7Z4N8); Aspartate aminotransferase, cytoplasmic (GOT1, P17174); Pyrroline-5-carboxylate reductase 2 (PYCR2, Q96C36); Arginase-1 (ARG1, P05089); Argininosuccinate lyase (ASL, P04424); Glycine amidinotransferase, mitochondrial (GATM, P50440); Creatine kinase B-type (CKB, P12277); D-amino-acid oxidase (DAO, P14920); Argininosuccinate synthase (ASS1, P00966); Mitochondrial ornithine transporter 1 (SLC25A15, Q9Y619); Nitric oxide synthase, brain (NOS1, P29475); Ornithine carbamoyltransferase, mitochondrial (OTC, P00480); Guanidinoacetate N-methyltransferase (GAMT, Q14353); Glutamate dehydrogenase 1, mitochondrial (GLUD1, P00367)

## Metabolites
1-Pyrroline-2-carboxylic acid; 1-Pyrroline-4-hydroxy-2-carboxylate; 1-Pyrroline-5-carboxylic acid; 4-Hydroxy-2-oxoglutaric acid; 4-Hydroxy-L-glutamic acid; 4-Hydroxyproline; Adenosine diphosphate; Adenosine monophosphate; Adenosine triphosphate; Ammonia; Argininosuccinic acid; Carbamoyl phosphate; Carbon dioxide; Citrulline; Creatine; D-Proline; Fumaric acid; Glycine; Guanidoacetic acid; Hydrogen Ion; Hydrogen peroxide; L-4-Hydroxyglutamate semialdehyde; L-Arginine; L-Aspartic acid; L-Glutamic acid; L-Glutamic γ-semialdehyde; L-Proline; N(omega)-Hydroxyarginine; NAD; NADH; NADP; NADPH; Nitric oxide; Ornithine; Oxalacetic acid; Oxoglutaric acid; Oxygen; Phosphate; Phosphocreatine; Phosphoric acid; Pyrophosphate; Pyrroline hydroxycarboxylic acid; S-Adenosylhomocysteine; S-Adenosylmethionine; Succinic acid; Urea; Water

## Reactions and transport
1. Carbon dioxide + 2 Adenosine triphosphate + Ammonia + Water => Carbamoyl phosphate + Phosphoric acid + 2 Adenosine diphosphate; catalyst: Carbamoyl-phosphate synthase [ammonia], mitochondrial (CPS1); EC 6.3.4.16; in Mitochondrion
2. Carbamoyl phosphate + Ornithine => Citrulline + Phosphate; catalyst: Ornithine carbamoyltransferase, mitochondrial (OTC); EC 2.1.3.3; in Mitochondrial Matrix
3. Transport: 0 Citrulline [Mitochondrial Matrix] + Ornithine [Cytoplasm] => 0 Citrulline [Cytoplasm] + Ornithine [Mitochondrial Matrix]; transporter: Mitochondrial ornithine transporter 1 (SLC25A15)
4. L-Aspartic acid + Citrulline + Adenosine triphosphate => Adenosine monophosphate + Argininosuccinic acid + Pyrophosphate; catalyst: Argininosuccinate synthase (ASS1); EC 6.3.4.5; in Cytoplasm
5. 2 Argininosuccinic acid => Fumaric acid + L-Arginine; catalyst: Argininosuccinate lyase (ASL); EC 4.3.2.1; in Cytoplasm
6. L-Arginine + Water => Ornithine + Urea; catalyst: Arginase-1 (ARG1); EC 3.5.3.1; in Cytoplasm
7. 4 Oxygen + 2 L-Arginine + 3 NADPH => 2 Nitric oxide + 3 NADP + 2 N(omega)-Hydroxyarginine + 4 Water; catalyst: Nitric-oxide synthase, brain (NOS1); EC 1.14.13.39; in Cell Membrane
8. Glycine + L-Arginine <=> Guanidoacetic acid + Ornithine; catalyst: Glycine amidinotransferase, mitochondrial (GATM); EC 2.1.4.1; in Mitochondrial Matrix
9. Guanidoacetic acid + S-Adenosylmethionine => Creatine + S-Adenosylhomocysteine; catalyst: Guanidinoacetate N-methyltransferase (GAMT); EC 2.1.1.2; in Cytoplasm
10. Creatine + Adenosine triphosphate => Phosphocreatine + Adenosine diphosphate; catalyst: Creatine kinase B-type (CKB); EC 2.7.3.2; in Cytoplasm
11. L-Arginine + tRNA(Arg) + Adenosine triphosphate => Adenosine monophosphate + Pyrophosphate + L-Arginyl-tRNA(Arg); catalyst: Probable arginine--tRNA ligase, mitochondrial (RARS2); EC 6.1.1.19; in Mitochondrial Matrix
12. Oxoglutaric acid + Ornithine <=> L-Glutamic γ-semialdehyde + L-Glutamic acid; catalyst: Ornithine aminotransferase, mitochondrial (OAT); EC 2.6.1.13; in Mitochondrial Matrix
13. Water + L-Glutamic acid + NAD => Ammonia + Oxoglutaric acid + NADH; catalyst: Glutamate dehydrogenase 1, mitochondrial (GLUD1); EC 1.4.1.3; in Mitochondrial Matrix
14. L-Glutamic γ-semialdehyde + Water + NAD => L-Glutamic acid + NADH + Hydrogen Ion; catalyst: Delta-1-pyrroline-5-carboxylate dehydrogenase, mitochondrial (ALDH4A1); EC 1.2.1.88; in Mitochondrial Matrix
15. L-Glutamic γ-semialdehyde <=> 1-Pyrroline-5-carboxylic acid; spontaneous; in Mitochondrial Matrix
16. 2 Water + 1-Pyrroline-5-carboxylic acid + NAD <=> L-Glutamic acid + NADH; catalyst: Delta-1-pyrroline-5-carboxylate dehydrogenase, mitochondrial (ALDH4A1); EC 1.2.1.88; in Mitochondrial Matrix
17. 1-Pyrroline-5-carboxylic acid <=> L-Proline; catalyst: Proline dehydrogenase 1, mitochondrial (PRODH); EC 1.5.5.2; in Mitochondrial Matrix
18. L-Proline => D-Proline; in Cytosol
19. D-Proline + Water + Oxygen => 1-Pyrroline-2-carboxylic acid + Hydrogen peroxide + Ammonia; catalyst: D-amino-acid oxidase (DAO); EC 1.4.3.3; in Lysosome
20. Adenosine triphosphate + tRNA(Pro) + L-Proline => Adenosine monophosphate + L-Prolyl-tRNA(Pro) + Pyrophosphate; catalyst: Bifunctional glutamate/proline--tRNA ligase (EPRS1); EC 6.1.1.17; in Cytoplasm
21. L-Proline + NAD => 1-Pyrroline-5-carboxylic acid + NADH; catalyst: Pyrroline-5-carboxylate reductase 2 (PYCR2); EC 1.5.1.2; in Cytoplasm
22. Oxygen + Oxoglutaric acid + L-Proline => 4-Hydroxyproline + Carbon dioxide + Succinic acid; catalyst: Prolyl 4-hydroxylase (P4HA3); EC 1.14.11.2; in Cytoplasm
23. Water + 4-Hydroxyproline + Oxygen => 1-Pyrroline-4-hydroxy-2-carboxylate + Hydrogen peroxide + Ammonia; catalyst: D-amino-acid oxidase (DAO); EC 1.4.3.3; in Lysosome
24. 4-Hydroxyproline <=> Pyrroline hydroxycarboxylic acid; catalyst: Proline dehydrogenase 1, mitochondrial (PRODH); EC 1.5.5.2; in Mitochondrial Matrix
25. NAD + Water + Pyrroline hydroxycarboxylic acid => 4-Hydroxy-L-glutamic acid + NADPH; catalyst: Delta-1-pyrroline-5-carboxylate dehydrogenase, mitochondrial (ALDH4A1); EC 1.2.1.88; in Mitochondrion
26. Oxalacetic acid + 4-Hydroxy-L-glutamic acid => L-Aspartic acid + 4-Hydroxy-2-oxoglutaric acid; catalyst: Aspartate aminotransferase, cytoplasmic (GOT1); in Cytosol
27. 4-Hydroxy-L-glutamic acid <=> L-4-Hydroxyglutamate semialdehyde; catalyst: Proline dehydrogenase 1, mitochondrial (PRODH); EC 1.5.5.2; in Mitochondrion
28. NAD + 4-Hydroxy-L-glutamic acid + Water => NADPH + L-4-Hydroxyglutamate semialdehyde; catalyst: Delta-1-pyrroline-5-carboxylate dehydrogenase, mitochondrial (ALDH4A1); EC 1.2.1.88; in Mitochondrion
29. Pyrroline hydroxycarboxylic acid <=> L-4-Hydroxyglutamate semialdehyde; spontaneous; in Mitochondrion
30. 4-Hydroxyproline + NAD => NADH + Pyrroline hydroxycarboxylic acid; catalyst: Pyrroline-5-carboxylate reductase 2 (PYCR2); EC 1.5.1.2; in Cytoplasm

## Linked pathways
D-Arginine and D-Ornithine Metabolism (SMP0000036) via Ornithine, L-Arginine; Alanine Metabolism (SMP0000055) via L-Aspartic acid; Citric Acid Cycle (SMP0000057) via Fumaric acid

## References
PMID 17412540, PMID 9385373, PMID 11196113, PMID 9590013, PMID 19030957, PMID 9806879, PMID 6194510, PMID 6321498, PMID 11941481, PMID 3391281, PMID 3463959, PMID 2644168, PMID 9711878, PMID 12955727, PMID 11474210, PMID 3426581, PMID 3377777, PMID 3399399, PMID 3456579, PMID 3816496, PMID 2507357, PMID 8621661